# RHOD
Organism: Homo sapiens

Complexes listed under this subunit:
1. WHAMM-RhoD complex: RHOD, WHAMM [CORUM; PMID 23087206]
2. FILIP1-RhoD complex: RHOD, FILIP1 [CORUM; PMID 23087206]
3. HT_DM_Cluster358: RHOD, RND2, RND3, RND1, ARL8A, RHOF, ARL8B [Compleat; PMID 22036573]